Compound: tRNA containing N6-methyladenine
KEGG compound C04159

Properties:
  Formula: C11H16N5O7P(C5H8O6PR)n(C5H8O6PR)n

Reactions:
  S-Adenosyl-L-methionine + tRNA adenine <=> S-Adenosyl-L-homocysteine + tRNA containing N6-methyladenine (R00599, EC 2.1.1.55)

Comment:
  Generic compound in reaction hierarchy

Cross-references:
  PubChem: 6843
